Organism: Homo sapiens
Source: miRTarBase
Content: experimentally tested microRNA to target interactions; genes are those of the organism named

Repressed targets with strong evidence (4):
- SOX7 (SRY-box transcription factor 7): ELISA, Luciferase reporter assay, qRT-PCR, Western blot; PMID 26515813
- FHL1 (four and a half LIM domains 1): Luciferase reporter assay, Western blotting, qRT-PCR, ELISA (site AUGAAU); PMID 31632001
- MAT1A (methionine adenosyltransferase 1A): Luciferase reporter assay; PMID 23241961
- MEG3 (maternally expressed 3): Luciferase reporter assay, qRT-PCR, Western blot; PMID 28374914

Weak evidence from CLASH, PMID 23622248 (2):
FUS, SLC71A1

Weak evidence from HITS-CLIP, PMID 19536157 (8):
HPGD, EN2, TXNL1, RANGAP1, NIPBL, ADAP2, COLEC10, MED23

Weak evidence from HITS-CLIP, PMID 21572407 (1):
UNK

Weak evidence from HITS-CLIP, PMID 23313552 (2):
- RNMT (RNA guanine-7 methyltransferase)
- CHD9 (chromodomain helicase DNA binding protein 9)

Weak evidence from HITS-CLIP, PMID 23706177 (2):
- DCAF17 (DDB1 and CUL4 associated factor 17)
- RS1 (retinoschisin 1)

Weak evidence from HITS-CLIP, PMID 23824327 (14):
CREB1, AP3M2, GTF2H5, WEE2, SIGLEC10, VLDLR, MEAK7, NAV2, ST8SIA4, GPR26, ADCYAP1R1, CDK13, KANK2, YAE1

Weak evidence from HITS-CLIP, PMID 27418678 (2):
- SEMA3E (semaphorin 3E)
- UQCRFS1 (ubiquinol-cytochrome c reductase, Rieske iron-sulfur polypeptide 1)

Weak evidence from PAR-CLIP, PMID 20371350 (9):
HSPA1B CBX6 ZNF23 ZNF83 ZNF415 SERBP1 LINC00598 PPM1A SIVA1

Weak evidence from PAR-CLIP, PMID 21572407 (14):
ARSJ GNS MAPK6 CD2AP FAM3C CALM1 ZNF678 SPPL3 RPS6KA5 ZBTB44 ARF6 ZNF487 BEND4 PHIP

Weak evidence from PAR-CLIP, PMID 22012620 (10):
TMLHE WNT7A TPR ZNF695 G6PC1 MAGEL2 EXO5 KRTAP13-2 H1-0 POF1B

Weak evidence from PAR-CLIP, PMID 22100165 (4):
- BTD (biotinidase)
- CRACD (capping protein inhibiting regulator of actin dynamics)
- HLF (HLF transcription factor, PAR bZIP family member)
- SLC35G1 (solute carrier family 35 member G1)

Weak evidence from PAR-CLIP, PMID 22291592 (2):
ARL6IP6, PTPRT

Weak evidence from PAR-CLIP, PMID 23446348 (5):
DYNLL2, MKI67, RAN, SUB1, TSPAN2

Weak evidence from PAR-CLIP, PMID 23592263 (8):
ARID1A, CACNA2D3, CD55, EDN1, OLIG3, PCGF3, PPP1R15B, TMED5

Weak evidence from PAR-CLIP, PMID 24398324 (5):
MAPK8, ZNF667, ZBTB34, SNRPB2, CTBP1

microRNA: hsa-miR-664a-3p
